Chronic Infantile Neurological, Cutaneous, and Articular Syndrome
Organism: Homo sapiens
Source: DisGeNet, disease

Members (4):
1. MME, NLRC4, NLRP3, PLCG2